Caption: The sorbitol pathway as an intracellular source, and dietary sources of fructose and AGEs. Question marks indicate areas in which our knowledge or evidence is scant. Dietary fructose is mainly kept at the liver at first pass; therefore, the role of circulating fructose in AGE formation is questionable. AGE, advanced glycation end product; Fru-AGE, fructose-advanced glycation end product; GI, gastrointestinal; G-6-P, glucose-6-phosphate.
Paper: Formation of Fructose-Mediated Advanced Glycation End Products and Their Roles in Metabolic and Inflammatory Diseases. Alejandro Gugliucci. Adv Nutr. 2017 Jan;8(1):54-62. PMC5227984, F2
Pathway figure: The sorbitol pathway as an intracellular source, and dietary sources of fructose and AGEs
